serine protease DegS
KEGG ortholog K04691
Symbol: hhoB, degS
EC: 3.4.21.-

## Functional classification
- KEGG Orthology (KO) > Brite Hierarchies > Protein families: metabolism > Peptidases and inhibitors
- Peptidases and inhibitors > Serine peptidases > Family S1: chymotrypsin family

## Genes in model organisms
- Escherichia coli K-12 MG1655: degS
- Pseudomonas aeruginosa PAO1: algW

## Cross-references
- COG: COG0265

## References
- Meltzer M et al. Structure, function and regulation of the conserved serine proteases DegP and DegS of Escherichia coli. Res Microbiol 160:660-6 (2009) doi:10.1016/j.resmic.2009.07.012
